BioQ regulon
Brevibacterium linens BL2, RegPrecise 3

Biological process: Biotin biosynthesis
Effector: Biotin
Regulator family: TetR
Regulator locus tag: BlinB01000973
Regulog: BioQ - Micrococcineae
Regulator type: Transcription factor
Regulation mode: repressor
Size: 8 genes in 3 operons
Method: comparative genomics reconstruction; positions are relative to the first gene's start codon

Regulated operons:
- bioY-bioM-bioN. Site: CCTGAACAGTGTTCAGT at -21 (score 6). Genes: bioY (BlinB01002267): Substrate-specific component BioY of biotin ECF transporter; bioM (BlinB01002268): ATPase component BioM of energizing module of biotin ECF transporter; bioN (BlinB01002269): Transmembrane component BioN of energizing module of biotin ECF transporter.
- bioB-bioA-bioF-bioD. Site: CCTGAACAGTGTTCAAT at -23 (score 5.9). Genes: bioB (BlinB01003681): Biotin synthase (EC 2.8.1.6); bioA (BlinB01003680): Adenosylmethionine-8-amino-7-oxononanoate aminotransferase (EC 2.6.1.62); bioF (BlinB01003679): 8-amino-7-oxononanoate synthase (EC 2.3.1.47); bioD (BlinB01003678): Dethiobiotin synthetase (EC 6.3.3.3).
- bioB. Site: ATTGAACACTGTTCAGG at -68 (score 5.9). Genes: bioB (BlinB01003562): Biotin synthase (EC 2.8.1.6).
